Candidate Homo sapiens genes, from OCR of the figure and alias matching: CTSB, TLR2, NLRP3, CDK5, IL16, NLRP10, MYD88

Caption: Schematic illustration of the role of inflammasomes in Parkinson's disease and Alzheimer's disease. NLRP1 induces IL-1β production and caspase 6 activation, which are factors involved in the progress of AD. Aβ activates NLRP3 inflammasomes via the P2X7R receptor or TLR4-MyD88-NF-κB pathway, α-synuclein activates the toll-like receptor 2 (TLR2) which promotes the assembly of NLRP3 and induces IL-1β synthesis, ROS activates NLRP3 through c-Abl kinase or upregulates CTSB activity, Cdk5 could activate NLRP3 inflammasome, caspase-1 could cleave α-synuclein into a highly aggregation-prone specie, and NLRP10 attenuates Aβ-induced caspase 1 activation and IL-1β release. PD: Parkinson's disease; AD: Alzheimer's disease; TLR2: toll-like receptor 2; IL-1β: interleukin-1β; CTSB: cathepsin B; Cdk5: cyclin-dependent kinase 5; ROS: reactive oxygen species.
Paper: Role of Inflammasomes in Neuroimmune and Neurodegenerative Diseases: A Systematic Review. Yue Lang, et al. Mediators Inflamm. 2018;2018:1549549. PMC5932495, Figure 2
Pathway figure: The role of inflammasomes in Parkinson's disease and Alzheimer's disease
